DNA-with-mismatch (cpd26914) in ModelSEED biochemistry

Synonyms: a DNA containing a mismatch

MetaCyc DNA-with-mismatch

Consumed in:
- H2O + DNA-with-mismatch <=> Uracil + DNA-containing-abasic-Sites (rxn21350, EC 3.2.2.28)
- H2O + DNA-with-mismatch <=> Thymine + DNA-containing-abasic-Sites (rxn21351, EC 3.2.2.29)
- H2O + DNA-with-mismatch <=> Thymine + DNA-containing-a-Apyrimidinic-Sites (rxn45852, EC 3.2.2.29)
- H2O + DNA-with-mismatch <=> Uracil + DNA-containing-a-Apyrimidinic-Sites (rxn48061)